phosphinothricin tripeptide biosynthesis (MetaCyc pathway; reactions matched in BKMS-react)

1. phosphoenolpyruvate = 3-phosphonopyruvate
   enzyme: phosphoenolpyruvate mutase (EC 5.4.2.9)
   note: natural substrates
   ids: KEGG R00661; MetaCyc PHOSPHOENOLPYRUVATE-MUTASE-RXN; BRENDA BR48374
2. 2-hydroxyethylphosphonate + NAD+ = phosphonoacetaldehyde + NADH + H+
   enzyme: phosphonoacetaldehyde reductase (NADH) (EC 1.1.1.309)
   note: natural substrates
   ids: MetaCyc RXN-9009; BRENDA BR49249
3. 2-hydroxyethylphosphonate + O2 = hydroxymethylphosphonate + formate
   enzyme: 2-hydroxyethylphosphonate dioxygenase (EC 1.13.11.72)
   note: natural substrates
   ids: KEGG R08864; MetaCyc RXN-10824; BRENDA BR50255
4. 2-(hydroxyphosphonoylmethyl)malate = 3-(hydroxyphosphonoylmethyl)malate
   enzyme: phosphinomethylmalate isomerase (EC 4.2.1.166)
   note: natural substrates
   ids: MetaCyc RXN-10830; BRENDA BR51657
5. CTP + phosphonoformate = CMP-5'-phosphonoformate + diphosphate
   enzyme: phosphonoformate cytidylyltransferase (EC 2.7.7.93)
   note: cytidylyltransferase; natural substrates
   ids: KEGG R08867; MetaCyc RXN-10834; BRENDA BR51763
6. acetyl-CoA + H2O + 3-(hydroxyphosphinoyl)pyruvate = phosphinomethylmalate + CoA
   enzyme: 2-phosphinomethylmalate synthase (EC 2.3.3.18)
   note: 2-phosphinomethylmalic acid synthase; natural substrates
   ids: KEGG R08870; MetaCyc RXN-10829; BRENDA BR51965
7. Demethylphosphinothricin + Acetyl-CoA <=> N-Acetyldemethylphosphinothricin + CoA
   enzyme: phosphinothricin acetyltransferase (EC 2.3.1.183) [Bacillus subtilis subsp. subtilis str. 168 ywnH]
   note: phosphinothricin acetyltransferase; natural substrates
   ids: KEGG R08871; MetaCyc RXN-10837
8. ATP + L-alanine = diphosphate + (L-alanyl)adenylate
   enzyme: L-alanine---[L-alanyl-carrier protein] ligase (EC 6.2.1.67); no enzyme assigned
   note: natural substrates
   ids: MetaCyc RXN-17190; BRENDA BR53253
9. N-acetyldemethylphosphinothricinyl-L-alanyl-[PhsB non-ribosomal peptide synthase] + L-alanine + PhsC non-ribosomal peptide synthase + ATP = N-acetyldemethylphosphinothricinyl-L-alanyl-L-alanyl-[PhsC non-ribosomal peptide synthase] + AMP + diphosphate + PhsB non-ribosomal peptide synthase + H+
   enzyme:  (EC 2.3.1)
   note: natural substrates, generic, protein
   ids: MetaCyc RXN-17193
10. carboxyphosphinopyruvate = (hydroxyphosphinyl)pyruvate + CO2
   enzyme: carboxyvinyl-carboxyphosphonate phosphorylmutase (EC 2.7.8.23) [Arabidopsis thaliana At1g77060]
   note: the second step of two-step reaction (see R05165, R08868+R08869)   following after R08868; natural substrates
   ids: KEGG R08869; MetaCyc RXN-10828; BRENDA BS358714
11. N-Acetylbialaphos + H2O <=> Bialaphos + Acetate
   enzyme:  (EC 3.1.1); no enzyme assigned
   note: deacetylase; natural substrates, generic
   ids: KEGG R08876; MetaCyc RXN-10840
12. deamino alpha-keto demethylphosphinothricin + aminated amino group donor = demethyl-L-phosphinothricin + deaminated amino group donor
   enzyme:  (EC 2.6.1)
   note: natural substrates, generic
   ids: MetaCyc RXN-10832
13. CMP-5'-phosphonoformate + 3-phospho-D-glycerate + H2O = H+ + 2-phosphono-formylglycerate + CMP + phosphate
   enzyme:  (EC 2.7.1)
   note: natural substrates
   ids: MetaCyc RXN-10833
14. (hydroxymethyl)phosphonate + NADP+ = phosphonoformaldehyde + NADPH + H+
   enzyme:  (EC 1.1.1)
   note: natural substrates
   ids: MetaCyc RXN-10836
15. S-adenosyl-L-methionine + N-acetyldemethylphosphinothricin tripeptide + reduced two electron carrier = N-acetylphosphinothricin tripeptide + 5'-deoxyadenosine + L-methionine + S-adenosyl-L-homocysteine + H+ + oxidized electron carrier
   enzyme: N-acetyldemethylphosphinothricin P-methyltransferase (EC 2.1.1.326)
   note: natural substrates, generic
   ids: MetaCyc RXN-10839
16. N-acetyldemethyl-L-phosphinothricin + ATP + H+ = N-acetyldemethylphosphinothricin adenylate + diphosphate
   enzyme:  (EC 2.7.7)
   note: natural substrates
   ids: MetaCyc RXN-17188
17. 3-phosphonopyruvate = 2-phosphonoacetaldehyde + CO2
   enzyme: phosphonopyruvate decarboxylase (EC 4.1.1.82)
   note: natural substrates
   ids: KEGG R04053; MetaCyc 4.1.1.82-RXN; SABIO-RK 3786; BRENDA BR48645
18. 3-(hydroxyphosphonoylmethyl)malate + oxidized electron carrier + H+ = deamino alpha-keto demethylphosphinothricin + CO2 + reduced two electron carrier
   enzyme:  (EC 4.1.1)
   note: natural substrates, generic
   ids: MetaCyc RXN-10831
19. (L-alanyl)adenylate + PhsB non-ribosomal peptide synthase = L-alanyl-[PhsB non-ribosomal peptide synthase] + AMP + H+
   enzyme:  (EC 2.3.1)
   note: natural substrates, generic, protein
   ids: MetaCyc RXN-17191
20. N-acetyldemethylphosphinothricinyl-L-alanyl-L-alanyl-[PhsC non-ribosomal peptide synthase] + H2O = N-acetyldemethylphosphinothricin tripeptide + PhsC non-ribosomal peptide synthase + H+
   enzyme:  (EC 3.1.2)
   note: natural substrates, generic, protein
   ids: MetaCyc RXN-17194
21. 2-phosphono-formylglycerate = 1-carboxyvinyl carboxyphosphonate + H2O
   enzyme:  (EC 4.2.1)
   note: natural substrates
   ids: MetaCyc RXN-10826
22. phosphonoformaldehyde + H2O + NADP+ = phosphonoformate + NADPH + H+
   enzyme:  (EC 1.2.1)
   note: natural substrates
   ids: MetaCyc RXN-10835
23. N-acetyldemethylphosphinothricin adenylate + PhsA non-ribosomal peptide synthase = N-acetyldemethylphosphinothricinyl-[PhsA non-ribosomal peptide synthase] + AMP + H+
   enzyme:  (EC 2.3.1)
   note: natural substrates, generic, protein
   ids: MetaCyc RXN-17189
24. N-acetyldemethylphosphinothricinyl-[PhsA non-ribosomal peptide synthase] + L-alanyl-[PhsB non-ribosomal peptide synthase] = N-acetyldemethylphosphinothricinyl-L-alanyl-[PhsB non-ribosomal peptide synthase] + PhsA non-ribosomal peptide synthase + H+
   enzyme:  (EC 2.3.1)
   note: natural substrates, generic, protein
   ids: MetaCyc RXN-17192
25. 1-Carboxyvinyl carboxyphosphonate <=> Carboxyphosphonopyruvate
   enzyme: carboxyvinyl-carboxyphosphonate phosphorylmutase (EC 2.7.8.23) [Arabidopsis thaliana At1g77060]
   note: the first step of two-step reaction (see R05165, R08868+R08869)   subsequently R08869; natural substrates
   ids: KEGG R08868; MetaCyc RXN-10827
Gene names in square brackets are Swiss-Prot proteins with that EC number.